Category: I-BAR domain containing
Organism: Homo sapiens
Source: HGNC, mainclass

Members (5):
BAIAP2, BAIAP2L1, BAIAP2L2, MTSS1, MTSS2